A KEGG ortholog group

Functional classification
* Membrane trafficking > Exocytosis > Calcium ion-dependent exocytosis > Others
* Ubiquitin system > Ubiquitin ligases (E3) > Single Ring-finger type E3 > TRIM/RBCC proteins

Name of this ortholog: tripartite motif-containing protein 9/67
KEGG ortholog K10649
Symbol: TRIM9_67

Genes in model organisms
* Homo sapiens (human): TRIM9, TRIM67
* Mus musculus (house mouse): Trim67, Trim9
* Drosophila melanogaster (fruit fly): Trim9
* Caenorhabditis elegans (nematode): madd-2
* Rattus norvegicus (rat): Trim9, Trim67
* Danio rerio (zebrafish): trim67, trim9

References
* Tanji K et al. TRIM9, a novel brain-specific E3 ubiquitin ligase, is repressed in the brain of Parkinson's disease and dementia with Lewy bodies. Neurobiol Dis 38:210-8 (2010) doi:10.1016/j.nbd.2010.01.007
